Pgk1 (MGI:MGI:97555)
Organism: Mus musculus
Type: Gene Ontology causal activity model

Annotated activities:
- Pgk1 acts causally upstream of or within glycolytic process [direct assay: PMID 15665293]
- Pgk1 has phosphoglycerate kinase activity [direct assay: PMID 6852525]
Other statements:
- Pgk1 (located in cytoplasm) [sequence orthology: PMID 28209736]